A compound

## Properties
* Formula: C16H14O4
* Exact mass: 270.0892
* Mol weight: 270.28

## Classification
* Lipids > PK  Polyketides > PK12 Flavonoids > PK1216 Other Flavonoids
* Phytochemical compounds > Flavonoids > Isoflavonoids > 2-Arylbenzofurans

The compound described above: Vignafuran
KEGG compound C08993

## Cross-references
* CAS: 57800-41-6
* PubChem: 11185
* ChEBI: 9980
* LIPIDMAPS: LMPK12160036
* KNApSAcK: C00002414
* J-GLOBAL: J11.839G
